Organisms with evidence: Bacillus subtilis, Escherichia coli, Escherichia coli, Homo sapiens, Pseudomonas aeruginosa, Pseudomonas fluorescens, Solanum lycopersicum, Streptomyces griseus
Source: PlantCyc 17.0

Steps:
1. 4-aminobutanoate + 2-oxoglutarate <=> succinate semialdehyde + L-glutamate (EC 2.6.1.19)
   no enzyme is linked to this step in the database
2. succinate semialdehyde + H2O + NAD+ => succinate + NADH + 2 H+ (EC 1.2.1.24)
   enzyme: succinic semialdehyde dehydrogenase [Arabidopsis thaliana], encoded by AT1G79440
   enzyme: succinate semialdehyde dehydrogenase [Solanum lycopersicum], encoded by SSR1; evidence: PMID 18713763. Note: A cDNA clone was isolated from fresh leaves of Solanum lycopersicum. The cDNA was recombinantly expresed in E.coli. The expressed protein shares identity with succinic semialdehyde reductase. The enzyme catalyzes the conversion of succinate semialdehyde to succinate using NAD+.

Genes (2): AT1G79440, SSR1

The pathway described above is: 4-aminobutanoate degradation I

Identifier: PWY-6535
Pathway class: 4-Aminobutanoate Degradation
Expected taxonomic range: Opisthokonta; Viridiplantae; Bacteria
References: PMID 4550821, 15003233, 13044808, 18713763

Summary:
General Background 4-aminobutanoate (GABA) is the major inhibitory neurotransmitter in the mammalian brain. Recent findings suggest that GABA has a role as a signal molecule in plants as well [PMID 15003233]. In animals and plants GABA is produced by the cytosolic enzyme glutamate decarboxylase. The most common path for GABA degradation involves transamination to succinate semialdehyde, followed by oxidation to succinate. Diiferent variants of both enzymes are known. The amino-group acceptor for the transamination can be either 2-oxoglutarate (e.g. in mammalian brain [PMID 13044808]) or pyruvate (e.g. in the plant Arabidopsis thaliana ler ). Different variants of the second enzyme, succinate semialdehyde dehydrogenase, were shown to possess different cofactor requirement, for either NAD+, NADP+, or NAD(P)+. The action of glutamate decarboxylase, γ-aminobutyrate aminotransferase and succinate semialdehyde dehydrogenase, combined, defines a short pathway known as the "GABA shunt", since it can channel glutamate into the TCA cycle I (prokaryotic), bypassing two steps of that cycle. While there is no evidence for a special role for GABA in bacteria, the capabillity to degrade it exists in many strains. GABA is present in the environment as a product of plant and animal tissue decay, and many bacteria can synthesize GABA as an intermediate in the degradation of putrescine (see putrescine degradation). The first indication for a bacterial pathway for GABA degradation was found in Pseudomonas fluorescens [PMID 13654294, 13654295]. While some organisms, like Pseudomonas fluorescens, can grow on GABA as the sole carbon and nitrogen source, others, such as Bacillus subtilis, can grow on it only as a nitrogen source [PMID 8951816, 12123465]. About This Pathway This variant of the pathway includes a 2-oxoglutarate-dependent 4-aminobutyrate transaminase and an NAD+-dependent dehydrogenase. This combination of enzymes has been documented in bacteria and animals and in some plants. The transaminase found in animals and bacteria utilizes 2-oxoglutarate (e.g. in mammalian brain [PMID 13044808]). While this form of enzyme appears to be a minor form in plants, studies of ripening tomatoes have shown that in this plant 2-oxoglutarate-dependent activity is significantly higher (4200 times) than pyruvate-dependent activity [PMID 18713763]. Regarding the hydrogenase, NAD-specific variant have been studied from many bacteria, fungi, plants and animals [PMID 6995433, 18713763, 3190233].
